Nicotinate phosphoribosyltransferase (NPT1, UniProt P39683)

Organism: Saccharomyces cerevisiae S288C
EC: 6.3.4.21

Reactions catalysed:
Water + Adenosine triphosphate + Phosphoribosyl pyrophosphate + Nicotinic acid => Nicotinic acid mononucleotide + Pyrophosphate + Adenosine diphosphate + Phosphate

Function:
Essential for growth under anaerobic conditions.